LHB: innate immunity interactions
Curated in InnateDB. Organism: Homo sapiens.

LHB interacts with Egr1 (physical association; LHB dna). chromatin immunoprecipitation assay, gonadotrophic cell, PMID 20149866